Lipoprotein biosynthesis (diacylglyceryl transfer) in Escherichia coli O45:K1 (strain S88 / ExPEC)

Class: Protein modification

Member: Phosphatidylglycerol--prolipoprotein diacylglyceryl transferase, gene lgt (ECS88_3123), UniProt B7MLH4, EC 2.5.1.145
  L-cysteinyl-[prolipoprotein] + a 1,2-diacyl-sn-glycero-3-phospho-(1'-sn-glycerol) = an S-1,2-diacyl-sn-glyceryl-L-cysteinyl-[prolipoprotein] + sn-glycerol 1-phosphate + H(+) [RHEA:56712]
  Location: Cell inner membrane; Multi-pass membrane protein
  Function: Catalyzes the transfer of the diacylglyceryl group from phosphatidylglycerol to the sulfhydryl group of the N-terminal cysteine of a prolipoprotein, the first step in the formation of mature lipoproteins.
  Evidence for the pathway: by sequence model
